Pathway figure: GDF15 and Cardiac Cells: Current Concepts and New Insights
Paper: GDF15 and Cardiac Cells: Current Concepts and New Insights. Luc Rochette, et al. Int J Mol Sci. 2021 Aug;22(16):8889. PMC8396208, F3
Automatic matches of the figure's words to Homo sapiens gene names (unchecked): FOXO3, GDF15, MSC

Caption: Molecular pathways for the action of GDF15 in myocardial protection as a result of its antioxidant, anti-inflammatory, and antiapoptotic properties. GDF15 has a local cardioprotective role due to its autocrine/paracrine functions. GDF15 expression is highly induced in cardiomyocytes after ischemia/reperfusion. GDF15 is an inhibitor of leukocyte activation and recruitment by direct interference with chemokine signaling and integrin activation. GDF15 activates nitric oxide: NOS/NO/nuclear factor κB (NFκB) pathway and among the forkhead box (FOX) transcription factors: Foxo3. This induces an antioxidant action and promotes neovascularization. The development of atherosclerotic plaques is driven by endothelial dysfunction, oxidized low-density lipoprotein (oxLDL) in association with recruitment of monocytes. GDF15 is highly expressed in plaques. GDF15 protects the vessel against injury and oxidative stress thanks to its anti-inflammatory and antiapoptotic properties (+: activation; ↓: decrease).
